MNXR176262: L-xylo-3-hexulose reductase

Reaction: alpha-L-sorbopyranose (MNXM1364097) + Acceptor (MNXM8975) = a reduced two electron carrier (MNXM36) + L-xylo-3-hexulose (MNXM8830)
Not balanced or not checked.
Compounds:
- alpha-L-sorbopyranose (MNXM1364097; chebi:10295), C6H12O6, charge 0, SMILES OC[C@@]1(O)OC[C@H](O)[C@@H](O)[C@@H]1O
- Acceptor (MNXM8975; keggC:C00028)
- a reduced two electron carrier (MNXM36; metacycM:Donor-H2), H4*, charge 0, SMILES [H][*]([H])([H])[H]
- L-xylo-3-hexulose (MNXM8830; chebi:134214), C6H12O6, charge 0, SMILES O=C([C@H](O)CO)[C@H](O)[C@@H](O)CO

The same reaction in each source database:
- ModelSEED rxn22380 (L-xylo-3-hexulose reductase; RXN-12082.c): L-xylo-3-hexulose + Donor-H2 = 2 H+ + L-Sorbose + Acceptor
